Thiamine metabolism in Rhodotorula toruloides
Subsystem of rhto, a genome-scale metabolic model of Rhodotorula toruloides. It holds 13 reactions and 9 genes.

1. acid phosphatase (secreted) (r_0116), EC 3.1.3.2
   FMN + H2O -> phosphate + riboflavin  (extracellular)
   Genes: RHTO_00655
   Note: Included by getModelFromHomology

2. adenylate kinase (r_0148), EC 2.7.4.3
   AMP + ATP -> 2 ADP  (cytoplasm)
   Genes: RHTO_02749 or RHTO_03117 or RHTO_04701
   Note: Included by getModelFromHomology

3. adenylate kinase (r_0149), EC 2.7.4.10
   AMP + ATP -> 2 ADP  (mitochondrion)
   Genes: RHTO_02749 or RHTO_03117
   Note: Included by getModelFromHomology

4. adenylate kinase (GTP) (r_0150), EC 2.7.4.10
   AMP + GTP <-> ADP + GDP  (mitochondrion)
   Genes: RHTO_02749 or RHTO_03117
   Note: Included by getModelFromHomology

5. alkaline phosphatase (dihydroneopterin) (r_0188), EC 3.1.3.1, 3.1.3.54, 3.1.7.6
   7,8-dihydroneopterin 3'-triphosphate + 3 H2O -> 7,8-dihydroneopterin + 2 H+ + 3 phosphate  (cytoplasm)
   Genes: RHTO_04438
   Note: Included by getModelFromHomology

6. hydroxyethylthiazole kinase (r_0556), EC 2.5.1.3, 2.7.1.50
   5-(2-hydroxyethyl)-4-methylthiazole + ATP -> 4-methyl-5-(2-phosphonooxyethyl)thiazole + ADP + H+  (cytoplasm)
   Genes: RHTO_05129
   Note: Included by getModelFromHomology

7. thiamine-phosphate diphosphorylase (r_1036), EC 2.5.1.3, 2.7.1.50
   4-amino-2-methyl-5-diphosphomethylpyrimidine + 4-methyl-5-(2-phosphonooxyethyl)thiazole + H+ -> diphosphate + TMP  (cytoplasm)
   Genes: RHTO_05129
   Note: Included by getModelFromHomology

8. hydroxymethylpyrimidine kinase (ATP) (r_0561), EC 2.7.1.49, 2.7.4.7
   4-amino-5-hydroxymethyl-2-methylpyrimidine + ATP -> 4-amino-2-methyl-5-phosphomethylpyrimidine + ADP + H+  (cytoplasm)
   Genes: RHTO_03810
   Note: Included by getModelFromHomology

9. phosphomethylpyrimidine kinase (r_0903), EC 2.7.1.49, 2.7.4.7
   4-amino-2-methyl-5-phosphomethylpyrimidine + ATP -> 4-amino-2-methyl-5-diphosphomethylpyrimidine + ADP  (cytoplasm)
   Genes: RHTO_03810
   Note: Included by getModelFromHomology

10. thiamin diphosphatase (r_1032), EC 3.1.3.2
   2 H2O + TDP -> H+ + 2 phosphate + thiamine  (extracellular)
   Genes: RHTO_07522
   Note: Identified from homology, manual curation

11. thiamin phosphatase (r_1033), EC 3.1.3.2
   H2O + TMP -> phosphate + thiamine  (extracellular)
   Genes: RHTO_07522
   Note: Identified from homology, manual curation

12. thiamine diphosphokinase (r_1034), EC 2.7.6.2
   ATP + thiamine -> AMP + H+ + TDP  (cytoplasm)
   Genes: RHTO_01938
   Note: Included by getModelFromHomology

13. thiamine-diphosphate kinase (r_1035), EC 2.7.6.2
   ATP + TDP -> ADP + thiamine(1+) triphosphate(4-)  (cytoplasm)
   Genes: RHTO_01938
   Note: Included by getModelFromHomology